Summary of BR Regulated Developmental Processes in Arabidopsis.Temperature and light modulate PHYB activity, regulate the concentration of PIF4, and indirectly determine the levels of PIF4–BES1 heterodimerization
Brassinosteroids: Multidimensional Regulators of Plant Growth, Development, and Stress Responses. Trevor M. Nolan, et al. Plant Cell. 2020 Feb;32(2):295-318. PMC7008487, F4

Summary of BR Regulated Developmental Processes in Arabidopsis.Temperature and light modulate PHYB activity, regulate the concentration of PIF4, and indirectly determine the levels of PIF4–BES1 heterodimerization. The interaction of these TFs determines their gene targets and leads to different cellular responses. Xylem differentiation is governed by the TRACHEARY ELEMENT DIFFERENTIATION INHIBITORY FACTOR signaling pathway. GSK3s are crucial components in this pathway, which act as negative regulators of xylem differentiation and enable crosstalk with the BR signaling pathway. Stomatal development is fine-tuned by the dual role of BIN2 and is dependent on its subcellular localization. When located in the nucleus, BIN2 mainly acts as a negative regulator of SPCH activity, whereas in complex with BASL and POLAR, it relocalizes to the PM polarized region of MMC and acts as a negative regulator of YDA and MKKs, leading to SPCH activation. BRs inhibit flowering by promoting the expression of flowering inhibitor FLC. Additionally, the expression BR biosynthetic genes exhibits diurnal changes. During the root epidermal cell fate determination process, BIN2 phosphorylates EGL3, leading to its trafficking from the nucleus to cytosol in trichoblast cells, which facilitates its movement from trichoblast to atrichoblast cells. BIN2 can also phosphorylate TTG1 to inhibit the activity of the WER–GL3/EGL3–TTG1 transcriptional complex. In the root apical meristem, BRs control the size of the stem cell niche by balancing the expression of BRAVO, which negatively regulates cell divisions in the quiescent center. BR signaling levels increase along the longitudinal axis, with higher levels present in cells closer to the differentiation/elongation zone. Arrows indicate activation and blunt-ended lines indicate inhibition. BRAVO, BRASSINOSTEROIDS AT VASCULAR AND ORGANIZING CENTER; BSU1, BRI1 SUPPRESSOR1; EGL3, ENHANCER OF GLABRA3; EPF1/2, EPIDERMAL PATTERNING FACTOR 1/2; FLC, FLOWERING LOCUS C; GL2, GLABRA2; MKK4/5/7/9, MITOGEN-ACTIVATED PROTEIN KINASE KINASE4/5/7/9; MMC, Meristemoid mother cell; P, phosphorylation; PHYB, PHYTOCHROME B; QC, Quiescent center; TDIF, TRACHEARY ELEMENT DIFFERENTIATION INHIBITORY FACTOR; TDR, TDIF RECEPTOR; TTG1, TRANSPARENT TESTA GLABRA1; WER, WEREWOLF; WOX4, WUSCHEL RELATED HOMEOBOX4; YDA, YODA.

Possible Homo sapiens genes, matched automatically to the figure's text: TNFSF14, IFITM5, CLOCK, BIN2, MAX, MKKS, MAP2K4, MAP2K7, KCNA3
